Class: nuclear hormone receptor

Ligands:
- Approved drug: tretinoin (agonist; pEC50 5.7; human; PMID 32763139)
- BMS493 (agonist; pIC50 7.3; human; PMID 32763139)
- compound 10 [PMID: 34989568] (agonist; pKd 5.7; human; PMID 34989568)

Target: TLX
Family: 2E. Tailless-like receptors
Genes: human NR2E1; mouse Nr2e1; rat Nr2e1